Left side:
- a 5'-end (5'-triphosphoguanosine)-guanosine in mRNA: GENERIC:15681; reactive part a 5'-end (5'-triphospho-guanosine)-guanosine residue (CHEBI:143971)
- S-adenosyl-L-methionine [S-adenosyl-L-methionine zwitterion]: CHEBI:59789; formula C15H23N6O5S, charge 1; SMILES C[S+](CC[C@H]([NH3+])C(=O)[O-])C[C@H]1O[C@@H](n2cnc3c(N)ncnc32)[C@H](O)[C@@H]1O
Right side:
- a 5'-end (N(7)-methyl 5'-triphosphoguanosine)-guanosine in mRNA: GENERIC:15683; reactive part a 5'-end (N(7)-methyl 5'-triphospho-guanosine)-guanosine residue (CHEBI:143975)
- S-adenosyl-L-homocysteine [S-adenosyl-L-homocysteine zwitterion]: CHEBI:57856; formula C14H20N6O5S, charge 0; SMILES Nc1ncnc2c1ncn2[C@@H]1O[C@H](CSCC[C@H]([NH3+])C(=O)[O-])[C@@H](O)[C@H]1O
Reaction SMILES (left to right): *O[C@H]1[C@@H](O)[C@H](N2/C=N\C3=C2N=C(N)NC3=O)O[C@@H]1COP(=O)([O-])OP(=O)([O-])OP(=O)([O-])OC[C@H]1O[C@@H](N2C=NC3=C2N=C(N)NC3=O)[C@H](O)[C@@H]1O.C[S+](CC[C@H]([NH3+])C(=O)[O-])C[C@H]1O[C@@H](N2C=NC3=C2N=CN=C3N)[C@H](O)[C@@H]1O>>*O[C@H]1[C@@H](O)[C@H](N2/C=N\C3=C2N=C(N)NC3=O)O[C@@H]1COP(=O)([O-])OP(=O)([O-])OP(=O)([O-])OC[C@H]1O[C@@H](N2C=[N+](C)C3=C2N=C(N)NC3=O)[C@H](O)[C@@H]1O.NC1=NC=NC2=C1N=CN2[C@@H]1O[C@H](CSCC[C@H]([NH3+])C(=O)[O-])[C@@H](O)[C@H]1O
Status: approved, chemically balanced.

Literature: PMID:1058472, PMID:27317694, PMID:1194287, PMID:629955, PMID:1194286

These participants make up RHEA:60856: a 5'-end (5'-triphosphoguanosine)-guanosine in mRNA + S-adenosyl-L-methionine = a 5'-end (N(7)-methyl 5'-triphosphoguanosine)-guanosine in mRNA + S-adenosyl-L-homocysteine
Specific form of: a 5'-end (5'-triphosphoguanosine)-(purine-ribonucleoside) in mRNA + S-adenosyl-L-methionine = a 5'-end (N(7)-methyl 5'-triphosphoguanosine)-(purine-ribonucleoside) in mRNA + S-adenosyl-L-homocysteine (RHEA:11220)
